One subsystem of  (BioModels MODEL2408040003), a genome-scale metabolic model of an unnamed organism: 37 reactions.

- H [cytosol] + Dolichyl phosphate [cytosol] ⇌ Dolichyl phosphate [E.R.] + H [E.R.]. dolichol phosphate endoplasmic reticular transport via proton symport, no gene assigned.
- S Adenosyl L methionine [cytosol] ⇌ S Adenosyl L methionine [E.R.]. S  Adenosyl  L  methionine  reversible  transport   endoplasmic  reticular, no gene assigned.
- Phosphate [cytosol] ⇌ Phosphate [E.R.]. pi  transport, no gene assigned.
- palmitaldehyde [cytosol] ⇌ palmitaldehyde [E.R.]. palmitaldehyde transport, no gene assigned.
- Ergosterol [E.R.] ⇌ Ergosterol [cytosol]. ergosterol  endoplasmic  reticular  transport, no gene assigned.
- Nicotinamide adenine dinucleotide [cytosol] ⇌ Nicotinamide adenine dinucleotide [E.R.]. nad  transport, no gene assigned.
- AMP [cytosol] ⇌ AMP [E.R.]. amp  tranpsort, no gene assigned.
- Malonyl_CoA [cytosol] ⇌ Malonyl_CoA [E.R.]. malcoa  transport, no gene assigned.
- 1 2 Diacylglycerol [cytosol] ⇌ 1 2 Diacylglycerol [E.R.]. 12dgr LM  transport, no gene assigned.
- Inosine [cytosol] ⇌ Inosine [E.R.]. Inosine  reversible  transport  endoplasmic  reticular, no gene assigned.
- Tetradecanoyl CoA n C140CoA [cytosol] ⇌ Tetradecanoyl CoA n C140CoA [E.R.]. tdcoa  transport, no gene assigned.
- S Adenosyl L homocysteine [cytosol] ⇌ S Adenosyl L homocysteine [E.R.]. S  adenosyl  L  homocysteine  reversible  transport   endoplasmic  reticular, no gene assigned.
- Sphinganine 1 phosphate [cytosol] ⇌ Sphinganine 1 phosphate [E.R.]. sph1p  transport, no gene assigned.
- GMP [cytosol] ⇌ GMP [E.R.]. gmp  transport, no gene assigned.
- 7 10 13 16 Docosotetranoyl CoA n 2247 10 13 16CoA [cytosol] ⇌ 7 10 13 16 Docosotetranoyl CoA n 2247 10 13 16CoA [E.R.]. dcotcoa  transport, no gene assigned.
- L_Serine [cytosol] ⇌ L_Serine [E.R.]. Serine  transport, no gene assigned.
- Arachidonyl CoA C204 CoA [cytosol] ⇌ Arachidonyl CoA C204 CoA [E.R.]. acdcoa  transport, no gene assigned.
- Butanoyl_CoA [cytosol] ⇌ Butanoyl_CoA [E.R.]. btcoa  transport, no gene assigned.
- Ethanolamine_phosphate [cytosol] ⇌ Ethanolamine_phosphate [E.R.]. ethap  transport, no gene assigned.
- Coenzyme_A [cytosol] ⇌ Coenzyme_A [E.R.]. Coa  transport, no gene assigned.
- O2 [cytosol] ⇌ O2 [E.R.]. O2  endoplamic  reticulum  transport, no gene assigned.
- Squalene [cytosol] ⇌ Squalene [E.R.]. squalene  endoplamic  reticular  transport, no gene assigned.
- H2O [cytosol] ⇌ H2O [E.R.]. H2O  endoplasmic  reticulum  transport, no gene assigned.
- Formate [cytosol] ⇌ Formate [E.R.]. for  transport, no gene assigned.
- Stearyl CoA n C180CoA [cytosol] ⇌ Stearyl CoA n C180CoA [E.R.]. strcoa  transport, no gene assigned.
- phosphatidyl 1D myo inositol [cytosol] ⇌ phosphatidyl 1D myo inositol [E.R.]. phosphatidyl  1D  myo  insoitol  transport, no gene assigned.
- Nicotinamide adenine dinucleotide reduced [cytosol] ⇌ Nicotinamide adenine dinucleotide reduced [E.R.]. nadh  transport, no gene assigned.
- H [cytosol] ⇌ H [E.R.]. Hydrogen  transport, no gene assigned.
- dGMP [cytosol] ⇌ dGMP [E.R.]. dgmp  transport, no gene assigned.
- Acyl_CoA [cytosol] ⇌ Acyl_CoA [E.R.]. acoa  transport, no gene assigned.
- CO2 [cytosol] ⇌ CO2 [E.R.]. CO2  transport   diffusion    endoplasmic  reticular, no gene assigned.
- Zymosterol [cytosol] ⇌ Zymosterol [E.R.]. zymst  transport, no gene assigned.
- dGDP [cytosol] ⇌ dGDP [E.R.]. dgdp  transport, no gene assigned.
- Ammonium [cytosol] ⇌ Ammonium [E.R.]. nh4  transport, no gene assigned.
- Palmitoyl CoA n C160CoA [cytosol] ⇌ Palmitoyl CoA n C160CoA [E.R.]. PMTCOA  transport, no gene assigned.
- phosphatidylethanolamine [cytosol] ⇌ phosphatidylethanolamine [E.R.]. pe_transport, no gene assigned.
- Phosphatidylcholine [cytosol] ⇌ Phosphatidylcholine [E.R.]. pc transport, no gene assigned.

Subsystem: *Transport, Endoplasmic Reticular